SLC13A5 (Homo sapiens): relations recorded in Comparative Toxicogenomics Database
This database curates links between chemicals and genes. Its gene-to-gene pairs are inferred by rule, often only because both genes are linked to the same chemical, so the cited papers may not show a direct effect.

SLC13A5 catalyses a step that precedes the step catalysed by HMGCS2 [PMID 27816970, 32634519].
SLC13A5 changes the state of CASP3 [PMID 16917840, 32634519]; CCL2 [PMID 17665966, 27021274, 30054523, 32634519]; CXCL8 [PMID 17665966, 32634519]; GLUD1 [PMID 14625697, 30054523]; HCAR2 [PMID 15929991, 32634519]; IL6 [PMID 17665966, 32634519]; MUC5AC [PMID 22566028, 30054523]; PTK2 [PMID 16624386, 16917840, 30054523, 32634519]; TF [PMID 1375080, 30054523]; VEGFA [PMID 22154009, 30054523].
SLC13A5 controls production of 3-hydroxybutyric acid [PMID 32634519]; acetoacetic acid [PMID 32634519].
SLC13A5 has its expression controlled by AHR; ARNT; TGFB1 [PMID 30165855].
SLC13A5 is affected by 17beta-estradiol [PMID 30165855]; 2,3,7,8-tetrachlorodibenzodioxine [PMID 22298810]; 5-aza-2'-deoxycytidine [PMID 23300844]; Arsenic [PMID 32525701]; Lactic Acid [PMID 30851411]; Resveratrol [PMID 23557933]; aflatoxin B1 [PMID 30157460]; arsenite(3-) [PMID 23974009]; benzo[a]pyrene [PMID 26238291, 26303333, 27901495]; bisphenol A [PMID 30903817]; butanal [PMID 26079696]; cisplatin [PMID 23300844]; copper(II) sulfate [PMID 19549813]; cyclosporin A [PMID 25562108, 27989131]; fonofos [PMID 22847954]; iron dichloride [PMID 35984750]; obeticholic acid [PMID 27939613]; paracetamol [PMID 21420995, 22230336]; parathion [PMID 22847954]; pentanal [PMID 26079696]; quercetin [PMID 21632981]; rifampicin [PMID 25628225, 27199754]; terbufos [PMID 22847954]; testosterone [PMID 33359661]; triclosan [PMID 30510588].
SLC13A5 is affected by valproic acid [PMID 25979313, 29154799]; zidovudine [PMID 24292225].